DGKZ (Homo sapiens): relations recorded in HumanCyc
These relations were computed from reaction records, so a cited paper may support only one of the underlying steps.

DGKZ catalyses a step that follows the step catalysed by CEL; LIPC; LIPE [PMID 8812477]; LIPF; LIPG; LPL [PMID 1969408]; PLCB1 [PMID 1333955, 1374290, 1376928, 1599430, 1644792, 1705565 and 24 more]; PLCB2 [PMID 1333955, 1374290, 1376928, 1599430, 1644792, 1705565 and 24 more]; PLCB3 [PMID 1333955, 1374290, 1376928, 1599430, 1644792, 1705565 and 40 more]; PLCB4 [PMID 1333955, 1644792, 2167438, 2175712, 2550068, 2841328 and 32 more]; PLCD1 [PMID 1333955, 1644792, 2167438, 2175712, 2550068, 2841328 and 33 more]; PLCD3 [PMID 1333955, 1644792, 2167438, 2175712, 2550068, 2841328 and 32 more]; PLCD4 [PMID 1644792, 2167438, 7607669, 7612006, 7633416, 7789993 and 16 more]; PLCE1 [PMID 1333955, 1644792, 2167438, 2175712, 2550068, 2841328 and 32 more]; PLCG1 [PMID 1333955, 1644792, 2167438, 2175712, 2550068, 2841328 and 32 more]; PLCG2 [PMID 1333955, 1374290, 1376928, 1599430, 1644792, 1705565 and 41 more]; PLCH1 [PMID 1333955, 1644792, 2167438, 2175712, 2550068, 2841328 and 32 more]; PLCH2 [PMID 1333955, 1644792, 2167438, 2175712, 2550068, 2841328 and 32 more]; PLCZ1 [PMID 1333955, 1644792, 2167438, 2175712, 2550068, 2841328 and 32 more]; PNLIP [PMID 10769148]; PNLIPRP2; PNLIPRP3; PNPLA2; PNPLA3; PNPLA4.
DGKZ catalyses a step that follows the step catalysed by SAMD8; SGMS1 [PMID 14685263, 17449912]; SGMS2 [PMID 2175712, 4339164, 4817756, 8626548, 11080611, 14685263 and 5 more].
DGKZ catalyses a step that precedes the step catalysed by CDS1 [PMID 9115637]; CDS2 [PMID 9889000]; PCNA [PMID 9889000]; PROKR2 [PMID 9889000]; TMEM230 [PMID 9889000].
DGKZ controls consumption of 1,2-diacyl-sn-glycerol [PMID 2175712, 8626548, 11080611, 18062770].
DGKZ controls production of 1,2-diacyl-sn-glycerol 3-phosphate [PMID 2175712, 8626548, 11080611, 18062770].